alpha-Obscurine
KEGG compound C09889

Properties:
* Formula: C17H26N2O
* Exact mass: 274.2045
* Mol weight: 274.40

Cross-references:
* CAS: 596-55-4
* PubChem: 12075
* ChEBI: 10322
* KNApSAcK: C00001951
* NIKKAJI: J31.899J
